ANKRD19P (Homo sapiens): relations recorded in Comparative Toxicogenomics Database

ANKRD19P is affected by 4,4'-sulfonyldiphenol [PMID 31601247]; all-trans-retinoic acid [PMID 33167477]; arsenite(3-) [PMID 23974009]; benzene-1,2,4-triol [PMID 24530881]; benzo[a]pyrene [PMID 27901495]; cisplatin [PMID 27392435]; fenfluramine [PMID 22140631]; sodium arsenite [PMID 29301061]; valproic acid [PMID 29154799].